Regulated entity: H2BC15
Type: protein
Organism: Homo sapiens
Identifier: Q99877
Protein name: Histone H2B type 1-N

Curated causal relations that act on it:
SLBP (Histone RNA hairpin-binding protein) increases the expression of H2BC15 by translation regulation.
  Evidence (PMID 19155325; Homo sapiens, U2-OS cell): Synthesis of mature histone mRNA requires only a single processing reaction: an endonucleolytic cleavage between a conserved stem-loop and a purine-rich downstream element to form the 3' end. The stem-loop binding protein (SLBP) is required for processing, and following processing, histone mRNA is transported to the cytoplasm, where SLBP participates in translation of the histone mRNA We used radiolabeled probes generated by PCR targeting the open reading frame (ORF) to detect histones H2A, H2B, H3, H4, and H1 and used 7SK snRNA as a loading control (Fig. 2A). The abundance of histone H2A, H2B, H3, and H4 mRNAs is reduced to 37% to 70% of control levels in the SLBP knockdown cells when compared to the C2 control.

MSL acetyltransferase (complex: MSL1, MSL3, KAT8, MSL2) down-regulates the activity of H2BC15 by monoubiquitination at Lys35 (KKRKRSRkESYSVYV).
  Evidence (PMID 21726816; Homo sapiens): MSL1/2 ubiquitylates histone H2B on K 34. Importantly, only mono-ubiquitylation of H2B by MSL1/2 was detected in cells (data not shown), suggesting that MSL1/2, like RNF20/RNF40, was mainly a mono-ubiquitylase under physiological conditions.the MOF-MSL complex functions to promote both H4 K16ac and H2B K34ub. H2B K34ub, in turn, promotes H2B K120ub, H3 K4me3 and K79me2 to facilitate transcription elongation.